Expanding the Clinical and Molecular Characteristics of PIGT-CDG, a Disorder of Glycosylphosphatidylinositol Anchors
PMC6341466

Text mining of the figure suggests these Homo sapiens genes: PIGV, PIGN, PIGB, PIGM, PIGF, PIGX, PIGO, PIGW, PIGG, PIGL, GPAA1, PIGK, PIGT, DPM2, PIGS, PIGA, PIGU, PIGH, PIGC, PIGQ, PIGP, PGAP1, PIGY, PGAP2, PGAP3, ACY1
